2',3',4',5'-tetrachloro-4-biphenylol
Rattus norvegicus, Comparative Toxicogenomics Database, MeSH C104006

2',3',4',5'-tetrachloro-4-biphenylol binds to protein:
- Ar (PMID 14565775)
